Organism: Pseudomonas paraeruginosa (strain DSM 24068 / PA7) (Pseudomonas aeruginosa (strain PA7))

Sub-pathway: protein N(6)-(lipoyl)lysine from octanoyl-[acyl-carrier-protein]
Step 1 of 2: Octanoyltransferase, gene lipB (PSPA7_1112), UniProt A6V0B3, EC 2.3.1.181
  octanoyl-[ACP] + L-lysyl-[protein] = N(6)-octanoyl-L-lysyl-[protein] + holo-[ACP] + H(+) [RHEA:17665]
  Location: Cytoplasm
  Function: Catalyzes the transfer of endogenously produced octanoic acid from octanoyl-acyl-carrier-protein onto the lipoyl domains of lipoate-dependent enzymes. Lipoyl-ACP can also act as a substrate although octanoyl-ACP is likely to be the physiological substrate.
  Evidence for the pathway: by sequence model
Step 2 of 2: Lipoyl synthase, gene lipA (PSPA7_1113), UniProt A6V0B4, EC 2.8.1.8
  [[Fe-S] cluster scaffold protein carrying a second [4Fe-4S](2+) cluster] + N(6)-octanoyl-L-lysyl-[protein] + 2 oxidized [2Fe-2S]-[ferredoxin] + 2 S-adenosyl-L-methionine + 4 H(+) = [[Fe-S] cluster scaffold protein] + N(6)-[(R)-dihydrolipoyl]-L-lysyl-[protein] + 4 Fe(3+) + 2 hydrogen sulfide + 2 5'-deoxyadenosine + 2 L-methionine + 2 reduced [2Fe-2S]-[ferredoxin] [RHEA:16585]
  Cofactors: [4Fe-4S] cluster
  Location: Cytoplasm
  Evidence for the pathway: by sequence model

Pathway: protein lipoylation via endogenous pathway (protein modification) in Pseudomonas paraeruginosa (strain DSM 24068 / PA7) (Pseudomonas aeruginosa (strain PA7)).
